MNXR198703: alcohol dehydrogenase (NADP(+))

Reaction: aldehydo-D-glucose (MNXM1364062) + H(+) (MNXM1) + NADPH (MNXM738702) = NADP(+) (MNXM5) + D-sorbitol (MNXM736685)
Mass and charge balanced.
EC numbers: 1.1.1; 1.1.1.2 (alcohol dehydrogenase (NADP(+))); 1.1.1.21 (aldose reductase)

The same reaction in each source database:
- SABIO-RK 6777: H+ + NADPH + Glucose = NADP+ + Sorbitol
